Arcaine
KEGG compound C03047
Also called: 1,4-Diguanidinobutane

## Properties
  Formula: C6H16N6
  Exact mass: 172.1436
  Mol weight: 172.23

## Reactions
  Agmatine + Urea <=> Arcaine + H2O (R01418, EC 3.5.3.20)

## Cross-references
  CAS: 544-05-8
  PubChem: 5950
  ChEBI: 16652
  PDB-CCD: FXQ[PDBj]
  NIKKAJI: J11.566E
